Pathway figure: Iron metabolism in chronic diseases related to obesity
Paper: The role of iron metabolism in chronic diseases related to obesity. Fangyi Qiu, et al. Mol Med. 2022;28:130. PMC9636637, F2
Automatic matches of the figure's words to Homo sapiens gene names (unchecked): NCOA4, HJV, RP2, SLC3A2, GPX4, PDX1, SLC7A11
Automatic matches of the figure's words to Mus musculus gene names (unchecked): Ncoa4, fa, Hjv, Rp2, Slc3a2, Gpx4, Pdx1, Slc7a11

Caption: Schematic diagram of the relationship between iron metabolism disorder and obesity and related metabolic diseases. Hepcidin over-expression can induce iron deficiency, and hemojuvelin (HJV) can promote hepcidin expression through the BMP/SMAD signaling pathway. ① In obese individuals, adipose tissue can regulate expression of hepcidin and HJV through overproduction of pro-inflammatory adipokines including IL-6, TNF-α and leptin; meanwhile, it also directly expresses hepcidin and HJV at high levels, which contribute to iron deficiency in obese individuals. ② The role of iron overload and ferroptosis in nonalcoholic fatty liver disease (NAFLD). Nuclear receptor coactivator (NOCA)4 contributes to iron overload by translocating ferritin to lysosomes and increasing the expression of iron regulatory protein (IRP)2 and transferrin receptor (TfR). Lipid peroxidation of membrane phospholipids can be eliminated by parallel metabolic pathways, including the cyst(e)ine/GSH/GPX4 axis, as well as the ferroptosis inducer (RSL3). In addition, several ferroptosis inhibitors such as sodium selenite (GPX4 activator), deferoxamine (iron-chelating agent) and ferrostatin-1 (ferroptosis inhibitor) can alleviate the onset and progression of NAFLD. ③ Iron-mediated toxic effects in beta-cells. Iron-mediated beta-cell toxicity is mainly due to reactive oxygen species (ROS) accumulation through the Fenton reaction. Excess ROS causes mitochondrial damage, leading to defects in the synthesis and secretion of insulin. ROS also influences the activity of the PDX1, MafA and AMPK, critical transcription factors for the control of insulin gene expression. In turn, hyperglycemia increases heme oxygenase (HO)-1 gene expression, exacerbates iron overload, promotes oxidative stress and the development of T2DM. In addition, misfolding and aggregated deposition of human islet amyloid polypeptide (hIAPP) due to iron overload can also lead to oxidative stress through endoplasmic reticulum stress, mitochondrial damage and complex formation by binding to heme. Besides, iron overload can stimulate glucose uptake and fatty acid oxidation by activating AMPK phosphorylation in skeletal muscle and liver, leading to an increase in glucose tolerance. ④ The relationship between iron overload and cardiovascular disease. Accumulation of iron in the heart has been supposed to depend on the penetration of Fe2+ through the L-type voltage-dependent Ca2+ channel (LVDCC). Non-transferrin-bound iron (NTBI) promotes atherogenesis by leading to ROS production through the Fenton reaction and stimulating monocyte chemotactic protein (MCP)1-mediated monocyte aggregation. In addition, iron overload inhibits SIRT1 and glutathione peroxidase (GPX)4, contributing to ferroptosis in foam cells and thus leading to atherosclerosis. Moreover, mixed lineage kinase (MLK)3 and Beclin1 can induce ferroptosis in cardiomyocytes through JNK/p53, and by affecting the levels of NOCA4, SLC7A11 and GPX4, respectively.
